Organism: Bacillus anthracis (strain CDC 684 / NRRL 3495)

Member: 1,4-alpha-glucan branching enzyme GlgB, gene glgB (BAMEG_5156), UniProt C3LC26, EC 2.4.1.18
  Transfers a segment of a (1->4)-alpha-D-glucan chain to a primary hydroxy group in a similar glucan chain.
  Function: Catalyzes the formation of the alpha-1,6-glucosidic linkages in glycogen by scission of a 1,4-alpha-linked oligosaccharide from growing alpha-1,4-glucan chains and the subsequent attachment of the oligosaccharide to the alpha-1,6 position.
  Evidence for the pathway: by sequence model

Pathway: glycogen biosynthesis (glycan biosynthesis) in Bacillus anthracis (strain CDC 684 / NRRL 3495).
